Pathway figure: Collagen type 1 promotes survival of human breast cancer cells by overexpressing Kv10.1 potassium and Orai1 calcium channels through DDR1-dependent pathway
Paper: Collagen type 1 promotes survival of human breast cancer cells by overexpressing Kv10.1 potassium and Orai1 calcium channels through DDR1-dependent pathway. Mehdi Badaoui, et al. Oncotarget. 2018 May 15;9(37):24653-24671. PMC5973854, Figure 10
Text mining of the figure suggests these Mus musculus genes: Orai1, Ddr1, Myc

Caption: . Schematic representation of potential involvement of the collagen 1 in breast cancer cell survival.
